Organism: Mus musculus
Source: miRTarBase
Content: experimentally tested microRNA to target interactions; genes are those of the organism named

Weak evidence from HITS-CLIP, PMID 21258322 (2):
Atm, Tmem242

Weak evidence from HITS-CLIP, PMID 23142080 (5):
- Acsm2 (acyl-CoA synthetase medium-chain family member 2)
- Nceh1 (neutral cholesterol ester hydrolase 1)
- Prkd3 (protein kinase D3)
- Rnf170 (ring finger protein 170)
- Zfhx3 (zinc finger homeobox 3)

Weak evidence from HITS-CLIP, PMID 23597149 (4):
Ncan, Pdxk, Slc1a2, Vps33b

Weak evidence from HITS-CLIP, PMID 25083871 (3):
- Gnb4 (guanine nucleotide binding protein (G protein), beta 4)
- Cd1d1 (CD1d1 antigen)
- Tpx2 (TPX2, microtubule-associated)

microRNA: mmu-miR-3100-3p
